Brown et al 2008 Purkinje Compartmental - adapted from Hernjak et al (Virtual Cell model, repository virtualcell/vcdb)

Compartmental model, based on Hernjak et al (21), for calcium transients from 4 PF or 1 CF stimuli only or from coincidence detection with various permutations of timing between the 4PF and 1 CF stimuli. Brown et al 2008 Biophysical Journal

Compartments: Cytosol; ER; Extracellular; PM; ERM

Species
- PA_D_Cytosol [Cytosol]: initial 3.20298
- PABCa_D_Cytosol [Cytosol]: initial 16.3248
- Ca_D_ER [ER]: initial 400
- h_D_ERM [ERM]: initial 0.8
- PABMg_D_Cytosol [Cytosol]: initial 60.4722
- ERDensity_D_ERM [ERM]: initial 1
- CG_D_Cytosol [Cytosol]: initial 498.816
- D28kB_D_Cytosol [Cytosol]: initial 4.16951
- PA_Cytosol [Cytosol]: initial 3.20298
- CG_Cytosol [Cytosol]: initial 498.816
- PABCa_Cytosol [Cytosol]: initial 16.3248
- Mg_Cytosol [Cytosol]: initial 590
- D28k_high_Cytosol [Cytosol]: initial 73.011
- D28k_high_D_Cytosol [Cytosol]: initial 73.011
- Ca_ER [ER]: initial 400
- ERDensity [ERM]: symbol ERDensity_ERM; initial 1
- D28kB_high_D_Cytosol [Cytosol]: initial 6.98896
- CGB_D_Cytosol [Cytosol]: initial 1.18365
- Ca_D_Cytosol [Cytosol]: initial 0.045
- CGB_Cytosol [Cytosol]: initial 1.18365
- D28k_Cytosol [Cytosol]: initial 75.8305
- D28kB_high_Cytosol [Cytosol]: initial 6.98896
- PABMg_Cytosol [Cytosol]: initial 60.4722
- IP3_Cytosol [Cytosol]: initial 0.16
- Ca_Extracellular [Extracellular]: initial 1000
- D28k_D_Cytosol [Cytosol]: initial 75.8305
- IP3_D_Cytosol [Cytosol]: initial 0.16
- Mg_D_Cytosol [Cytosol]: initial 590
- Ca_Cytosol [Cytosol]: initial 0.045
- h_ERM [ERM]: initial 0.8
- Ca_D_Extracellular [Extracellular]: initial 1000
- D28kB_Cytosol [Cytosol]: initial 4.16951
- r_spine [Cytosol]: initial 0.288
- r_neck [Cytosol]: initial 0.1
- l_neck [Cytosol]: initial 0.66

Reactions
1. IP3deg: IP3_D_Cytosol [Cytosol] => (nothing)
   modifiers: r_neck [Cytosol], IP3_Cytosol [Cytosol], l_neck [Cytosol]
   rate = ((D * (r_neck ^ 2.0) * (IP3_D_Cytosol - IP3_Cytosol) / l_neck / (r_d ^ 2.0) / l_star) + (D * (IP3_D_Cytosol - IP3_F) / l_star / lc))
   with D = 283 um2.s-1, r_d = 1 um, lc = 5.6265 um, l_star = 27.9812 um, IP3_F = 0.16 uM
   in Cytosol
2. D28kB_deg: D28kB_D_Cytosol [Cytosol] => (nothing)
   modifiers: r_neck [Cytosol], D28kB_Cytosol [Cytosol], l_neck [Cytosol]
   rate = ((D * (r_neck ^ 2.0) * (D28kB_D_Cytosol - D28kB_Cytosol) / l_neck / (r_D ^ 2.0) / l_star) + (D * (D28kB_D_Cytosol - D28kB_F) / l_star / lc))
   with D = 28 um2.s-1, r_D = 1 um, lc = 5.6265 um, D28kB_F = 4.16951 uM, l_star = 27.9812 um
   in Cytosol
3. D28k_deg: D28k_D_Cytosol [Cytosol] => (nothing)
   modifiers: r_neck [Cytosol], D28k_Cytosol [Cytosol], l_neck [Cytosol]
   rate = ((D * (r_neck ^ 2.0) * (D28k_D_Cytosol - D28k_Cytosol) / l_neck / (r_D ^ 2.0) / l_star) + (D * (D28k_D_Cytosol - D28k_F) / l_star / lc))
   with D = 28 um2.s-1, r_D = 1 um, lc = 5.6265 um, l_star = 27.9812 um, D28k_F = 75.8305 uM
   in Cytosol
4. PA_MgD: Mg_D_Cytosol [Cytosol] + PA_D_Cytosol [Cytosol] <=> PABMg_D_Cytosol [Cytosol]
   rate = (((Kf * Mg_D_Cytosol) * PA_D_Cytosol) - (Kr * PABMg_D_Cytosol))
   with Kf = 0.8 s-1.uM-1, Kr = 25 s-1
   in Cytosol
5. PA_Ca: PA_Cytosol [Cytosol] + Ca_Cytosol [Cytosol] <=> PABCa_Cytosol [Cytosol]
   rate = (((Kf * PA_Cytosol) * Ca_Cytosol) - (Kr * PABCa_Cytosol))
   with Kf = 107 s-1.uM-1, Kr = 0.95 s-1
   in Cytosol
6. PABMg_deg: PABMg_D_Cytosol [Cytosol] => (nothing)
   modifiers: r_neck [Cytosol], PABMg_Cytosol [Cytosol], l_neck [Cytosol]
   rate = ((D * (r_neck ^ 2.0) * (PABMg_D_Cytosol - PABMg_Cytosol) / l_neck / (r_d ^ 2.0) / l_star) + (D * (PABMg_D_Cytosol - PABMg_F) / l_star / lc))
   with D = 43 um2.s-1, r_d = 1 um, PABMg_F = 60.4722 uM, lc = 5.6265 um, l_star = 27.9812 um
   in Cytosol
7. D28kB_d: D28kB_Cytosol [Cytosol] => (nothing)
   modifiers: r_neck [Cytosol], l_neck [Cytosol], r_spine [Cytosol]
   rate = (0.75 * D * (D28kB_Cytosol - D28kB_Cytosol) * (r_neck ^ 2.0) / l_neck / (r_spine ^ 3.0))
   with D = 28 um2.s-1
   in Cytosol
8. D28k_high_deg: D28k_high_D_Cytosol [Cytosol] => (nothing)
   modifiers: r_neck [Cytosol], D28k_high_Cytosol [Cytosol], l_neck [Cytosol]
   rate = ((D * (r_neck ^ 2.0) * (D28k_high_D_Cytosol - D28k_high_Cytosol) / l_neck / (r_D ^ 2.0) / l_star) + (D * (D28k_high_D_Cytosol - D28k_high_F) / l_star / lc))
   with D = 28 um2.s-1, r_D = 1 um, lc = 5.6265 um, l_star = 27.9812 um, D28k_high_F = 73.011 uM
   in Cytosol
9. Ca_d: Ca_Cytosol [Cytosol] => (nothing)
   modifiers: Ca_D_Cytosol [Cytosol], r_neck [Cytosol], l_neck [Cytosol], r_spine [Cytosol]
   rate = (0.75 * D * (Ca_Cytosol - Ca_D_Cytosol) * (r_neck ^ 2.0) / l_neck / (r_spine ^ 3.0))
   with D = 223 um2.s-1
   in Cytosol
10. CG_d: CG_Cytosol [Cytosol] => (nothing)
   modifiers: CG_D_Cytosol [Cytosol], r_neck [Cytosol], l_neck [Cytosol], r_spine [Cytosol]
   rate = (0.75 * D * (CG_Cytosol - CG_D_Cytosol) * (r_neck ^ 2.0) / l_neck / (r_spine ^ 3.0))
   with D = 15 um2.s-1
   in Cytosol
11. reaction1: h_D_ERM [ERM] => (nothing)
   modifier: Ca_D_Cytosol [Cytosol]
   rate = - ((Kinh - ((Ca_D_Cytosol + Kinh) * h_D_ERM)) * Kon)
   with Kinh = 0.2 uM, Kon = 2.7 molecules.um-2.uM-1.s-1
   in ERM
12. CGbinding: Ca_Cytosol [Cytosol] + CG_Cytosol [Cytosol] <=> CGB_Cytosol [Cytosol]
   rate = (((Kf * Ca_Cytosol) * CG_Cytosol) - (Kr * CGB_Cytosol))
   with Kf = 430 s-1.uM-1, Kr = 140 s-1
   in Cytosol
13. D28kB_high_deg: D28kB_high_D_Cytosol [Cytosol] => (nothing)
   modifiers: r_neck [Cytosol], D28kB_high_Cytosol [Cytosol], l_neck [Cytosol]
   rate = ((D * (r_neck ^ 2.0) * (D28kB_high_D_Cytosol - D28kB_high_Cytosol) / l_neck / (r_D ^ 2.0) / l_star) + (D * (D28kB_high_D_Cytosol - D28kB_high_F) / l_star / lc))
   with D = 28 um2.s-1, D28kB_high_F = 6.98896 uM, r_D = 1 um, lc = 5.6265 um, l_star = 27.9812 um
   in Cytosol
14. CG_Dbinding: Ca_D_Cytosol [Cytosol] + CG_D_Cytosol [Cytosol] <=> CGB_D_Cytosol [Cytosol]
   rate = (((Kf * Ca_D_Cytosol) * CG_D_Cytosol) - (Kr * CGB_D_Cytosol))
   with Kf = 430 s-1.uM-1, Kr = 140 s-1
   in Cytosol
15. CaD28k_med: D28k_Cytosol [Cytosol] + Ca_Cytosol [Cytosol] <=> D28kB_Cytosol [Cytosol]
   rate = (((Kf * D28k_Cytosol) * Ca_Cytosol) - (Kr * D28kB_Cytosol))
   with Kf = 43.5 s-1.uM-1, Kr = 35.8 s-1
   in Cytosol
16. PABCa_deg: PABCa_D_Cytosol [Cytosol] => (nothing)
   modifiers: r_neck [Cytosol], PABCa_Cytosol [Cytosol], l_neck [Cytosol]
   rate = ((D * (r_neck ^ 2.0) * (PABCa_D_Cytosol - PABCa_Cytosol) / l_neck / (r_d ^ 2.0) / l_star) + (D * (PABCa_D_Cytosol - PABCa_F) / l_star / lc))
   with D = 43 um2.s-1, r_d = 1 um, lc = 5.6265 um, l_star = 27.9812 um, PABCa_F = 16.3248 uM
   in Cytosol
17. IP3_d: IP3_Cytosol [Cytosol] => (nothing)
   modifiers: IP3_D_Cytosol [Cytosol], r_neck [Cytosol], l_neck [Cytosol], r_spine [Cytosol]
   rate = (0.75 * D * (IP3_Cytosol - IP3_D_Cytosol) * (r_neck ^ 2.0) / l_neck / (r_spine ^ 3.0))
   with D = 283 um2.s-1
   in Cytosol
18. D28k_high_d: D28k_high_Cytosol [Cytosol] => (nothing)
   modifiers: D28k_high_D_Cytosol [Cytosol], r_neck [Cytosol], l_neck [Cytosol], r_spine [Cytosol]
   rate = (0.75 * D * (D28k_high_Cytosol - D28k_high_D_Cytosol) * (r_neck ^ 2.0) / l_neck / (r_spine ^ 3.0))
   with D = 28 um2.s-1
   in Cytosol
19. reaction0: h_ERM [ERM] => (nothing)
   modifier: Ca_Cytosol [Cytosol]
   rate = - ((Kinh - ((Ca_Cytosol + Kinh) * h_ERM)) * Kon)
   with Kinh = 0.2 uM, Kon = 2.7 molecules.um-2.uM-1.s-1
   in ERM
20. PABMg_d: PABMg_Cytosol [Cytosol] => (nothing)
   modifiers: PABMg_D_Cytosol [Cytosol], r_neck [Cytosol], l_neck [Cytosol], r_spine [Cytosol]
   rate = (0.75 * D * (PABMg_Cytosol - PABMg_D_Cytosol) * (r_neck ^ 2.0) / l_neck / (r_spine ^ 3.0))
   with D = 43 um2.s-1
   in Cytosol
21. CD28k_high: Ca_Cytosol [Cytosol] + D28k_high_Cytosol [Cytosol] <=> D28kB_high_Cytosol [Cytosol]
   rate = (((Kf * Ca_Cytosol) * D28k_high_Cytosol) - (Kr * D28kB_high_Cytosol))
   with Kf = 5.5 s-1.uM-1, Kr = 2.6 s-1
   in Cytosol
22. D28kBDbinding: D28k_D_Cytosol [Cytosol] + Ca_D_Cytosol [Cytosol] <=> D28kB_D_Cytosol [Cytosol]
   rate = (((Kf * D28k_D_Cytosol) * Ca_D_Cytosol) - (Kr * D28kB_D_Cytosol))
   with Kf = 43.5 s-1.uM-1, Kr = 35.8 s-1
   in Cytosol
23. IP3_degr: IP3_Cytosol [Cytosol] => (nothing)
   rate = (Kdegr * (IP3_Cytosol - IP3_CytosolS))
   with Kdegr = 0.14 s-1, IP3_CytosolS = 0.16 uM
   in Cytosol
24. D28kB_high_d: D28kB_high_Cytosol [Cytosol] => (nothing)
   modifiers: D28kB_high_D_Cytosol [Cytosol], r_neck [Cytosol], l_neck [Cytosol], r_spine [Cytosol]
   rate = (0.75 * D * (D28kB_high_Cytosol - D28kB_high_D_Cytosol) * (r_neck ^ 2.0) / l_neck / (r_spine ^ 3.0))
   with D = 28 um2.s-1
   in Cytosol
25. D28k_d: D28k_Cytosol [Cytosol] => (nothing)
   modifiers: D28k_D_Cytosol [Cytosol], r_neck [Cytosol], l_neck [Cytosol], r_spine [Cytosol]
   rate = (0.75 * D * (D28k_Cytosol - D28k_D_Cytosol) * (r_neck ^ 2.0) / l_neck / (r_spine ^ 3.0))
   with D = 28 um2.s-1
   in Cytosol
26. CGB_d: CGB_Cytosol [Cytosol] => (nothing)
   modifiers: CGB_D_Cytosol [Cytosol], r_neck [Cytosol], l_neck [Cytosol], r_spine [Cytosol]
   rate = (0.75 * D * (CGB_Cytosol - CGB_D_Cytosol) * (r_neck ^ 2.0) / l_neck / (r_spine ^ 3.0))
   with D = 15 um2.s-1
   in Cytosol
27. CG_deg: CG_D_Cytosol [Cytosol] => (nothing)
   modifiers: r_neck [Cytosol], CG_Cytosol [Cytosol] (lowers the rate), l_neck [Cytosol]
   rate = ((D * (r_neck ^ 2.0) * (CG_D_Cytosol - CG_Cytosol) / l_neck / (r_d ^ 2.0) / l_star) + (D * (CG_D_Cytosol - CG_F) / l_star / lc))
   with D = 15 um2.s-1, CG_F = 140.476 uM, r_d = 1 um, lc = 5.6265 um, l_star = 27.9812 um
   in Cytosol
28. IP3_degr1: IP3_D_Cytosol [Cytosol] => (nothing)
   rate = (Kdegr * (IP3_D_Cytosol - IP3_CytosolD))
   with IP3_CytosolD = 0.16 uM, Kdegr = 0.14 s-1
   in Cytosol
29. Ca_deg: Ca_D_Cytosol [Cytosol] => (nothing)
   modifiers: r_neck [Cytosol], Ca_Cytosol [Cytosol], l_neck [Cytosol]
   rate = ((D * (r_neck ^ 2.0) * (Ca_D_Cytosol - Ca_Cytosol) / l_neck / (r_D ^ 2.0) / l_star) + (D * (Ca_D_Cytosol - Ca_F) / l_star / lc))
   with D = 223 um2.s-1, r_D = 1 um, lc = 5.6265 um, l_star = 27.9812 um, Ca_F = 0.045 uM
   in Cytosol
30. PA_deg: PA_D_Cytosol [Cytosol] => (nothing)
   modifiers: r_neck [Cytosol], PA_Cytosol [Cytosol], l_neck [Cytosol]
   rate = ((D * (r_neck ^ 2.0) * (PA_D_Cytosol - PA_Cytosol) / l_neck / (r_d ^ 2.0) / l_star) + (D * (PA_D_Cytosol - PA_F) / l_star / lc))
   with D = 43 um2.s-1, r_d = 1 um, lc = 5.6265 um, l_star = 27.9812 um, PA_F = 3.20298 uM
   in Cytosol
31. PA_d: PA_Cytosol [Cytosol] => (nothing)
   modifiers: PA_D_Cytosol [Cytosol], r_neck [Cytosol], l_neck [Cytosol], r_spine [Cytosol]
   rate = (0.75 * D * (PA_Cytosol - PA_D_Cytosol) * (r_neck ^ 2.0) / l_neck / (r_spine ^ 3.0))
   with D = 43 um2.s-1
   in Cytosol
32. CGB_deg: CGB_D_Cytosol [Cytosol] => (nothing)
   modifiers: r_neck [Cytosol], CGB_Cytosol [Cytosol], l_neck [Cytosol]
   rate = ((D * (r_neck ^ 2.0) * (CGB_D_Cytosol - CGB_Cytosol) / l_neck / (r_d ^ 2.0) / l_star) + (D * (CGB_D_Cytosol - CGB_F) / l_star / lc))
   with D = 15 um2.s-1, CGB_F = 19.5243 uM, r_d = 1 um, lc = 5.6265 um, l_star = 27.9812 um
   in Cytosol
33. PA_Mg: PA_Cytosol [Cytosol] + Mg_Cytosol [Cytosol] <=> PABMg_Cytosol [Cytosol]
   rate = (((Kf * PA_Cytosol) * Mg_Cytosol) - (Kr * PABMg_Cytosol))
   with Kf = 0.8 s-1.uM-1, Kr = 25 s-1
   in Cytosol
34. CD28k_highDbinding: Ca_D_Cytosol [Cytosol] + D28k_high_D_Cytosol [Cytosol] <=> D28kB_high_D_Cytosol [Cytosol]
   rate = (((Kf * Ca_D_Cytosol) * D28k_high_D_Cytosol) - (Kr * D28kB_high_D_Cytosol))
   with Kf = 5.5 s-1.uM-1, Kr = 2.6 s-1
   in Cytosol
35. PABCa_d: PABCa_Cytosol [Cytosol] => (nothing)
   modifiers: PABCa_D_Cytosol [Cytosol], r_neck [Cytosol], l_neck [Cytosol], r_spine [Cytosol]
   rate = (0.75 * D * (PABCa_Cytosol - PABCa_D_Cytosol) * (r_neck ^ 2.0) / l_neck / (r_spine ^ 3.0))
   with D = 43 um2.s-1
   in Cytosol
36. PA_Dbinding: PA_D_Cytosol [Cytosol] + Ca_D_Cytosol [Cytosol] <=> PABCa_D_Cytosol [Cytosol]
   rate = (((Kf * PA_D_Cytosol) * Ca_D_Cytosol) - (Kr * PABCa_D_Cytosol))
   with Kf = 107 s-1.uM-1, Kr = 0.95 s-1
   in Cytosol
37. pulses: (nothing) => IP3_Cytosol [Cytosol]
   rate = (SVR * Js * ((p0 * (t > delta) * exp( - ((t - delta) * Ks))) + (p1 * (t > (tau + delta)) * exp( - ((t - (tau + delta)) * Ks))) + (p2 * (t > ((2.0 * tau) + delta)) * exp( - (Ks * (t - ((2.0 * tau) + delta))))) + (p3 * (t > ((3.0 * tau) + delta)) * exp( - (Ks * (t - ((3.0 * tau) + delta))))) + (p4 * (t > ((4.0 * tau) + delta)) * exp( - (Ks * (t - ((4.0 * tau) + delta))))) + (p5 * (t > ((5.0 * tau) + delta)) * exp( - (Ks * (t - ((5.0 * tau) + delta))))) + (p6 * (t > ((6.0 * tau) + delta)) * exp( - (Ks * (t - ((6.0 * tau) + delta))))) + (p7 * (t > ((7.0 * tau) + delta)) * exp( - (Ks * (t - ((7.0 * tau) + delta))))) + (p8 * (t > ((8.0 * tau) + delta)) * exp( - (Ks * (t - ((8.0 * tau) + delta))))) + (p9 * (t > ((9.0 * tau) + delta)) * exp( - (Ks * (t - ((9.0 * tau) + delta))))) + (p10 * (t > ((10.0 * tau) + delta)) * exp( - (Ks * (t - ((10.0 * tau) + delta))))) + (p11 * (t > ((11.0 * tau) + delta)) * exp( - (Ks * (t - ((11.0 * tau) + delta)))))) / Rs)
   with p0 = 1 1, p1 = 1 1, Rs = 0.288 1, p2 = 1 1, p3 = 1 1, p4 = 1 1, p5 = 1 1, p6 = 1 1, p7 = 1 1, delta = 0 s, Ks = 1.188 s-1, p8 = 1 1, Js = 80 uM.um.s-1, tau = 0.012 s, p9 = 1 1, SVR = 3 um-1, p10 = 1 1, p11 = 1 1
   in Cytosol
38. ER_leak_flux: Ca_Cytosol [Cytosol] <=> Ca_ER [ER]
   modifier: ERDensity [ERM]
   rate = - (ERDensity_ERM * vL * (1.0 - (Ca_Cytosol / Ca_ER)))
   with vL = 0.12396 uM.um3.molecules-1.s-1
   in ERM
39. SERCA_fluxD: Ca_D_Cytosol [Cytosol] <=> Ca_D_ER [ER]
   modifier: ERDensity_D_ERM [ERM] (raises the rate)
   rate = (ERDensity_D_ERM * vP * Ca_D_Cytosol * Ca_D_Cytosol / ((kP * kP) + (Ca_D_Cytosol * Ca_D_Cytosol)))
   with kP = 0.27, vP = 3.75 uM.um3.molecules-1.s-1
   in ERM
40. IP3R_fluxD: Ca_D_Cytosol [Cytosol] <=> Ca_D_ER [ER]
   modifiers: ERDensity_D_ERM [ERM], h_D_ERM [ERM], IP3_D_Cytosol [Cytosol]
   rate = - (ERDensity_D_ERM * Jmax2 * (1.0 - (Ca_D_Cytosol / Ca_D_ER)) * pow((h_D_ERM * IP3_D_Cytosol * Ca_D_Cytosol / (IP3_D_Cytosol + dI) / (Ca_D_Cytosol + Kact)),3.0))
   with Kact = 0.3 uM, dI = 20 uM, Jmax2 = 21000 1.0E-57 m6.mol.item-4.s-1
   in ERM
41. SERCA_flux: Ca_Cytosol [Cytosol] <=> Ca_ER [ER]
   modifier: ERDensity [ERM] (raises the rate)
   rate = (ERDensity_ERM * vP * Ca_Cytosol * Ca_Cytosol / ((kP * kP) + (Ca_Cytosol * Ca_Cytosol)))
   with kP = 0.27, vP = 3.75 uM.um3.molecules-1.s-1
   in ERM
42. flux0: Ca_Extracellular [Extracellular] <=> Ca_Cytosol [Cytosol]
   rate = (Jch * (t > t1) * (t < t2) * (Ca_Extracellular - Ca_Cytosol))
   with t1 = 0.1 s, Jch = 13.25 um.s-1, t2 = 0.105 s
   in PM
43. IP3R_flux: Ca_Cytosol [Cytosol] <=> Ca_ER [ER]
   modifiers: ERDensity [ERM], h_ERM [ERM], IP3_Cytosol [Cytosol]
   rate = - (ERDensity_ERM * Jmax2 * (1.0 - (Ca_Cytosol / Ca_ER)) * pow((h_ERM * IP3_Cytosol * Ca_Cytosol / (IP3_Cytosol + dI) / (Ca_Cytosol + Kact)),3.0))
   with Kact = 0.3 uM, dI = 20 uM, Jmax2 = 21000 1.0E-57 m6.mol.item-4.s-1
   in ERM
44. ER_leak_fluxD: Ca_D_Cytosol [Cytosol] <=> Ca_D_ER [ER]
   modifier: ERDensity_D_ERM [ERM]
   rate = - (ERDensity_D_ERM * vL * (1.0 - (Ca_D_Cytosol / Ca_D_ER)))
   with vL = 0.12396 uM.um3.molecules-1.s-1
   in ERM
45. flux1: Ca_D_Extracellular [Extracellular] <=> Ca_D_Cytosol [Cytosol]
   rate = (JchD * (t > t1) * (t < t2) * (Ca_D_Extracellular - Ca_D_Cytosol))
   with JchD = 6.25 um.s-1, t1 = 0.1 s, t2 = 0.105 s
   in PM